An enzyme class
Reactions measured:
- H2O + NADP+ + 3,4-Dehydroadipyl-CoA semialdehyde <-> H+ + NADPH + 3,4-Dehydroadipyl-CoA

EC 1.2.1.77, 3,4-dehydroadipyl-CoA semialdehyde dehydrogenase (NADP+) (SABIO-RK enzyme)
Other names: 3,4-didehydroadipyl-CoA semialdehyde:NADP+ oxidoreductase; BoxD; 3,4-dehydroadipyl-CoA semialdehyde dehydrogenase
Class: Oxidoreductases > Acting on the aldehyde or oxo group of donors > With NAD(+) or NADP(+) as acceptor